A KEGG ortholog group

## Functional classification
- KEGG Orthology (KO) > Not Included in Pathway or Brite > Unclassified: metabolism > Enzymes with EC numbers
- Enzymes > 1. Oxidoreductases > 1.7  Acting on other nitrogenous compounds as donors > 1.7.2  With a cytochrome as acceptor > 1.7.2.9  this ortholog

This ortholog is hydroxylamine oxidase.
KEGG ortholog K00378
Symbol: hox
EC: 1.7.2.9

## References
- Maalcke WJ et al. Structural basis of biological NO generation by octaheme oxidoreductases. J Biol Chem 289:1228-42 (2014) doi:10.1074/jbc.M113.525147
